Urinary Metabolomics Reveals Unique Metabolic Signatures in Infants with Cystic Fibrosis
Urinary Metabolomics Reveals Unique Metabolic Signatures in Infants with Cystic Fibrosis. BT Kopp, et al. J Cyst Fibros. ;18(4):507-515. PMC6533170, F4

Pathway analysis was performed on significantly altered metabolites between CF groups and non-CF. The top regulators and their effect networks are displayed for A) CF Resp and CF LL versus non-CF and B) CF LW versus non-CF. A color-coded prediction legend displays predicted activation/inhibition as well as intensity of measurement.
